A compound

Properties:
Formula: C49H86N2O17
Exact mass: 974.5926
Mol weight: 975.21

Reactions:
Megalomicin A <=> this compound (R06505)

Pathways:
Biosynthesis of 12-, 14- and 16-membered macrolides (map00522)
Biosynthesis of secondary metabolites (map01110)

Classification:
Lipids > PK  Polyketides > PK04 Macrolides and lactone polyketides

This compound is Megalomicin C2.
KEGG compound C11988

Cross-references:
CAS: 49669-77-4
PubChem: 14149
ChEBI: 29627
LIPIDMAPS: LMPK04000029
